Target: KLF5
Organism: Homo sapiens
Identifier: Q13887
Protein name: Krueppel-like factor 5

Regulation collected from pathway and interaction resources:
1. WWP1 (NEDD4-like E3 ubiquitin-protein ligase WWP1) activates KLF5 [BioGRID, HINT, SIGNOR; PMID 20694673, 22045023, 33516665, 16223724, 28461335, 34035464]
2. GSK3B (Glycogen synthase kinase-3 beta) inhibits KLF5 [HINT, PhosphoSite, REACH, SIGNOR, Sparser, iPTMnet; PMID 20388706, 20484041, 24398687, 28480051, 32724394]
3. CREBBP (Histone lysine acetyltransferase CREBBP) activates KLF5 [BioGRID, HINT, HPRD, Lit-BM-17, SPIKE, Wang; PMID 12682370, 18500350, 16713569]
4. EP300 (Histone acetyltransferase p300) acts on KLF5 [HINT, HPRD, HPRD-phos, InnateDB; PMID 15668237, 19419955, 14612398]
5. SMURF2 (E3 ubiquitin-protein ligase SMURF2) inhibits KLF5 [HINT, Lit-BM-17, SIGNOR; PMID 21953463, 34035464]
6. PRKCD (Protein kinase C delta type) activates KLF5 [HPRD, PhosphoPoint, PhosphoSite, SIGNOR, iPTMnet, phosphoELM; PMID 12682370]
7. TRIM25 (E3 ubiquitin/ISG15 ligase TRIM25) inhibits KLF5 [SIGNOR; PMID 21542805]
8. Signalling regulators without a cited paper, each acts on KLF5: PRKCA, PRKCB, PRKCE, PRKCG [HPRD, PhosphoSite, phosphoELM]
9. EGR1 (Early growth response protein 1) induces transcription of KLF5 [ExTRI, NTNU.Curated, PAZAR, ReMap, DoRothEA confidence B; PMID 10865841, 11795310, 15098654]
10. AR (Androgen receptor) induces transcription of KLF5 [DoRothEA-A, HTRIdb, RegNetwork, TRED, TRRUST, DoRothEA confidence A; PMID 19460858, 20610535]
11. CEBPB (CCAAT/enhancer-binding protein beta) induces transcription of KLF5 [ExTRI, SIGNOR; PMID 16054042]
12. CEBPD (CCAAT/enhancer-binding protein delta) induces transcription of KLF5 [SIGNOR; PMID 16054042]
13. CTNNB1 (Catenin beta-1) induces transcription of KLF5 [TFactS; PMID 11134343]
14. NR3C1 (Glucocorticoid receptor) induces transcription of KLF5 [SIGNOR; PMID 27777311]
15. PGR (Progesterone receptor) induces transcription of KLF5 [ExTRI, KEGG, NTNU.Curated, TFactS; PMID 21566082]
16. PRDM4 (PR domain zinc finger protein 4) induces transcription of KLF5 [GOA; PMID 23918801]
17. SMURF2 (E3 ubiquitin-protein ligase SMURF2) represses transcription of KLF5 [TRRUST; PMID 21953463]
18. hsa-miR-145 targets the mRNA of KLF5 [miR2Disease, miRTarBase; PMID 23128394, 25273883, 37997376]
19. hsa-miR-143 targets the mRNA of KLF5 [miRTarBase; PMID 23128394]
20. hsa-miR-223-3p targets the mRNA of KLF5 [miRTarBase; PMID 38155264]
21. Phosphorylation at Ser153 by PRKCD [HPRD, KEA, PhosphoSite, SIGNOR, phosphoELM; PMID 12682370]; PRKCA [HPRD, PhosphoSite, phosphoELM]; PRKCB [HPRD, PhosphoSite, phosphoELM]; PRKCG [HPRD, PhosphoSite, phosphoELM]; PRKCE [HPRD, PhosphoSite, phosphoELM]
22. Phosphorylation at Ser303 by GSK3B [PhosphoSite, REACH, SIGNOR, Sparser; PMID 24398687, 28480051, 32724394]
23. Acetylation at Lys369 by EP300 [HPRD; PMID 14612398]
24. Binding partners, no direction known: FBXW7 [BioGRID, HINT; PMID 24398687, 29074464, 33078455, 33972717, 20388706, 20484041]; NFKB1 [BioGRID, HPRD, SPIKE; PMID 14573617, 16713569]; TMEM37 [KEGG]; UBC [DOMINO, HINT, SPIKE; PMID 17320083, 20484041]

Intercellular roles and location: intracellular
SIGNOR pathways: Adipogenesis